Organism: Desulfovibrio magneticus RS-1
Source: RegPrecise 3
Regulator type: Transcription factor
Regulation mode: activator
Size: 14 genes in 5 operons
Method: comparative genomics reconstruction; positions are relative to the first gene's start codon

Regulated operons:
- fliC. Sites: GGAAAATAATTCC at -62 (score 4.6); GGAAGGAGATGCC at -18 (score 4). Genes: fliC (DMR_10270): flagellin domain protein.
- flgB-flgC-fliE-fliF-fliG-fliH-fliI. Site: GGCAAAAAATGCC at -118 (score 4.6). Genes: flgB (DMR_45020): Flagellar basal-body rod protein FlgB; flgC (DMR_45030): Flagellar basal-body rod protein FlgC; fliE (DMR_45040): Flagellar hook-basal body complex protein FliE; fliF (DMR_45050): Flagellar M-ring protein FliF; fliG (DMR_45060): Flagellar motor switch protein FliG; fliH (DMR_45070): Flagellar assembly protein FliH; fliI (DMR_45080): flagellar protein export ATPase FliI.
- fliD-fliS. Site: GGAATTTTTTGCC at -27 (score 4.6). Genes: fliD (DMR_03980): Flagellar hook-associated protein FliD; fliS (DMR_03970): Flagellar biosynthesis protein FliS.
- DMR_39260. Site: GGCAAAAAATGCC at -118 (score 4.6). Genes: DMR_39260: Conserved hypothetical protein.
- fliK-flgD-flgE. Sites: GGAAAAAAACTCC at -108 (score 3.8); TGCAAATTCTTCC at 1 (score 4.4). Genes: fliK (DMR_13730): Flagellar hook-length control protein FliK; flgD (DMR_13740): Flagellar basal-body rod modification protein FlgD; flgE (DMR_13750): Flagellar hook protein FlgE.

Regulon: DVU1063 regulon
Biological process: Motility
Regulator family: Fis
Regulator locus tag: DMR_13610
Regulog: DVU1063 - Desulfovibrionales
